CWC25 (Homo sapiens): relations recorded in Comparative Toxicogenomics Database
Gene-to-gene relations here were derived automatically, often by joining two papers through a shared chemical. They need not mean that one gene acts on the other.

CWC25 has its expression controlled by INS [PMID 28628672].
CWC25 is affected by (-)-epigallocatechin 3-gallate [PMID 31195006]; 3-isobutyl-1-methyl-7H-xanthine [PMID 28628672]; Copper [PMID 24690739]; FR900359 [PMID 37730182]; N(alpha)-methyl-L-tryptophan [PMID 31054353]; Resveratrol [PMID 23557933]; Silver [PMID 26014281]; aristolochic acid A [PMID 33212167]; atrazine [PMID 22378314]; bisphenol F [PMID 28628672]; caffeine [PMID 31195006]; copper(II) sulfate [PMID 19549813]; cyclosporin A [PMID 25562108]; dexamethasone [PMID 28628672]; disulfiram [PMID 24690739]; indometacin [PMID 28628672]; methotrexate [PMID 24449571]; ozone [PMID 35430440]; paracetamol [PMID 22230336]; ribonucleotide.